Zinc finger protein 16 (gene ZNF16, UniProt A2T759, HMDBP14026)

Organism: Pan troglodytes
Specific function: Acts as a transcriptional activator. Promotes cell proliferation by facilitating the cell cycle phase transition from the S to G2/M phase. Involved in both the hemin- and phorbol myristate acetate (PMA)-induced erythroid and megakaryocytic differentiation, respectively. Plays also a role as an inhibitor of cell apoptosis (By similarity).
Domains: zf-C2H2 (PF00096)

Associated metabolites:
Phorbol myristate

Gene Ontology:
Biological process: cell division; positive regulation of cell cycle phase transition; cellular response to sodium dodecyl sulfate; positive regulation of megakaryocyte differentiation; positive regulation of kinase activity; positive regulation of erythrocyte differentiation; regulation of transcription from RNA polymerase II promoter; cell cycle; positive regulation of cell division; negative regulation of apoptotic process; positive regulation of cell proliferation
Cellular component: nucleus
Molecular function: metal ion binding; RNA polymerase II core promoter proximal region sequence-specific DNA binding; DNA-binding transcription factor activity, RNA polymerase II-specific